Nitrate Reductase

Organism: Escherichia coli K-12

Subunits
Respiratory nitrate reductase 1 alpha chain (narG, UniProt P09152), EC 1.7.99.4. Involved in oxidoreductase activity. The nitrate reductase enzyme complex allows E.coli to use nitrate as an electron acceptor during anaerobic growth. The alpha chain is the actual site of nitrate reduction.
Respiratory nitrate reductase 1 beta chain (narH, UniProt P11349), EC 1.7.99.4. Involved in iron-sulfur cluster binding. The nitrate reductase enzyme complex allows E.coli to use nitrate as an electron acceptor during anaerobic growth. The beta chain is an electron transfer unit containing four cysteine clusters involved in the formation of iron-sulfur centers. Electrons are transferred from the gamma chain to the molybdenum cofactor of the alpha subunit.
Nitrate reductase molybdenum cofactor assembly chaperone NarJ (narJ, UniProt P0AF26). Involved in unfolded protein binding. Chaperone required for proper molybdenum cofactor insertion and final assembly of the membrane-bound respiratory nitrate reductase 1. Required for the insertion of the molybdenum into the apo-NarG subunit, maybe by keeping NarG in an appropriate competent-open conformation for the molybdenum cofactor insertion to occur. NarJ maintains the apoNarGH complex in a soluble state. Upon insertion of the molybdenum cofactor, NarJ seems to dissociate from the activated soluble NarGH complex, before its association with the NarI subunit on the membrane.
Respiratory nitrate reductase 1 gamma chain (narI, UniProt P11350), EC 1.7.99.4. Involved in nitrate reductase activity. The nitrate reductase enzyme complex allows E.coli to use nitrate as an electron acceptor during anaerobic growth. The gamma chain is a membrane-embedded heme-iron unit resembling cytochrome b, which transfers electrons from quinones to the beta subunit.
Respiratory nitrate reductase 2 gamma chain (narV, UniProt P0AF32), EC 1.7.99.4. Involved in nitrate reductase activity. This is a second nitrate reductase enzyme which can substitute for the NRA enzyme and allows E.coli to use nitrate as an electron acceptor during anaerobic growth. The gamma chain is a membrane-embedded heme-iron unit resembling cytochrome b, which transfers electrons from quinones to the beta subunit.
Probable nitrate reductase molybdenum cofactor assembly chaperone NarW (narW, UniProt P19317). Involved in unfolded protein binding. Chaperone required for proper molybdenum cofactor insertion and final assembly of the membrane-bound respiratory nitrate reductase 2.
Respiratory nitrate reductase 2 beta chain (narY, UniProt P19318), EC 1.7.99.4. Involved in iron-sulfur cluster binding. This is a second nitrate reductase enzyme which can substitute for the NRA enzyme and allows E.coli to use nitrate as an electron acceptor during anaerobic growth. The beta chain is an electron transfer unit containing four cysteine clusters involved in the formation of iron-sulfur centers. Electrons are transferred from the gamma chain to the molybdenum cofactor of the alpha subunit.
Respiratory nitrate reductase 2 alpha chain (narZ, UniProt P19319), EC 1.7.99.4. Involved in oxidoreductase activity. The alpha chain is the actual site of nitrate reduction.
Periplasmic nitrate reductase (napA, UniProt P33937), EC 1.7.99.4. Involved in oxidoreductase activity. Catalytic subunit of the periplasmic nitrate reductase (NAP). Only expressed at high levels during aerobic growth. NapAB complex receives electrons from the membrane-anchored tetraheme protein napC, thus allowing electron flow between membrane and periplasm. Essential function for nitrate assimilation and may have a role in anaerobic metabolism.
cytochrom c550 subunit nitrate reductase (napB, UniProt P0ABL3)

Reactions catalysed
Nitrate + cytochrome c nitrite reductase <=> Nitrite + cytochrome c nitrite reductase + Water
Selenic acid + 2 Hydrogen Ion + 2 Electron => Selenite + Water

Transport
Nitrate [Cytosol] + 2 Hydrogen Ion [Cytosol] + "a menaquinol" [Inner Membrane] => Nitrite [Cytosol] + Water [Cytosol] + 2 Hydrogen Ion [Periplasmic Space] + "a menaquinone" [Inner Membrane]; enzyme in Inner Membrane